Gmnn (MGI:MGI:1927344)
GO-CAM causal activity model. Organism: Mus musculus.

Annotated activities:
- Gmnn acts causally upstream of or within animal organ morphogenesis [direct assay: PMID 9671596]
Other statements:
- Gmnn (located in nucleus) [sequence orthology: PMID 24217620]